# PHF1 (PHD finger protein 1)

Organism: Homo sapiens
Source: CollecTRI
Content: signed transcription factor to target gene interactions collected from curated and text-mined resources

Repressed targets (2):
- HOXA10 (homeobox A10): SIGNOR; PMID 20565746
- HOXA9 (homeobox A9): SIGNOR; PMID 20565746
